Defective HPRT1 disrupts guanine and hypoxanthine salvage

Organism: Homo sapiens
Source: Reactome R-HSA-9734281

Normally in humans, guanine and hypoxanthine can be salvaged by conversion to GMP and IMP, catalyzed by HPRT1 (hypoxanthine guanine phosphoribosyltransferase). In the absence of HPRT1 activity, however, accumulated guanine and hypoxanthine are catabolized by XDH (xanthine dehydrogenase / oxidase) to urate (Fu & Jinnah 2012).
PMID: 22157001

Part of: Nucleotide salvage defects

Steps:

Step 1. Defective HPRT1 does not convert guanine or hypoxanthine to GMP or IMP
Failed reaction: it does not take place, and no products form. Normal inputs: PRPP + Gua, Hyp
Compartment: cytosol
Defective catalyst: HPRT1 tetramer mutants, lacking its normal purine phosphoribosyltransferase activity
Normally in humans, guanine and hypoxanthine can be salvaged by conversion to GMP and IMP, catalyzed by HPRT1 (hypoxanthine guanine phosphoribosyltransferase). In the absence of HPRT1 activity, however, accumulated guanine and hypoxanthine are catabolized by XDH (xanthine dehydrogenase / oxidase) to urate. Hundreds of variants in HPRT1 have been identified, associated with phenotypes ranging from Lesch-Nyhan Syndrome in individuals with little or no HPRT1 activity, to hyperuricemia and gout in individuals with higher levels of HPRT1 activity. Here, we have annotated the failure of normal guanine and hypoxanthine salvage reactions due to three missense mutant alleles of HPRT1, originally identified in patients with Lesch-Nyhan Syndrome (Davidson et al. 1989, Fujimori et al. 1992, Laróvere et al. 2007) and shown when expressed in vitro to encode proteins with no detectable catalytic activity (Fu & Jinnah 2012).
Where:
  PRPP = 5-O-phosphonato-alpha-D-ribofuranosyl diphosphate(5-)
  Gua, Hyp = any of Gua, hypoxanthine
  Gua = guanine
  HPRT1 tetramer mutants = any of HPRT1 D194N tetramer, HPRT1 G140D tetramer, HPRT1 G70E tetramer
  HPRT1 D194N tetramer = complex of 8 Mg2+, 4 HPRT1 D194N
  HPRT1 G140D tetramer = complex of 4 HPRT1 G140D, 16 Mg2+
  HPRT1 G70E tetramer = complex of 8 Mg2+, 4 HPRT1 G70E
PMID: 22157001, 2738157, 1282899, 17454734
Follows, from another pathway: guanosine + phosphate => alpha-D-ribose 1-phosphate + guanine (in Purine catabolism); inosine + phosphate => alpha-D-ribose 1-phosphate + hypoxanthine (in Purine catabolism)
Leads on, in another pathway, to: XDH oxidizes hypoxanthine to form xanthine (in Purine catabolism); Guanine + H2O => Xanthine + NH4+ (in Purine catabolism); XDH dehydrogenates hypoxanthine to form xanthine (in Purine catabolism)

Participating genes (1): HPRT1